Relations of Homo sapiens CYP2B7P in Comparative Toxicogenomics Database, through Pathway Commons

CYP2B7P is affected by 17beta-estradiol [PMID 20106945]; 2,3,7,8-tetrachlorodibenzodioxine [PMID 23669205]; BKM120 [PMID 36139627]; L-ascorbic acid [PMID 17639512]; N,N-diethyl-m-toluamide [PMID 27091632, 28991164]; O-methyleugenol [PMID 32234424]; aflatoxin B1 [PMID 20106945, 27153756]; benzo[a]pyrene [PMID 20106945, 32234424]; calcitriol [PMID 26485663]; carbamazepine [PMID 17112801]; cyclosporin A [PMID 20106945]; fipronil [PMID 27091632, 28991164]; nickel atom [PMID 24768652, 25583101]; paracetamol [PMID 29067470]; perfluorononanoic acid [PMID 32588087]; perfluorooctane-1-sulfonic acid [PMID 32588087]; perfluorooctanoic acid [PMID 32588087]; quercetin [PMID 17639512]; sodium arsenite [PMID 34032870]; sotorasib [PMID 36139627]; trametinib [PMID 36139627]; troglitazone [PMID 25572481]; valproic acid [PMID 29154799].